Possible Homo sapiens genes, matched automatically to the figure's text: JAK3, MEI1, LAT, SOCS3, ICOS, HIF1A, IL2RA, ALK, STAT3

Caption: The STAT3 signalling pathway in ALK+ ALCL. STAT3 is activated by NPM-ALK signalling, but reports differ as to whether this is JAK3-dependent or independent. The phosphatase, PP2A, and signalling through the IL-9, IL-21, and IL-22 receptors also promote STAT3 activation in ALK+ ALCL. STAT3 promotes the expression of genes that suppress apoptosis and enhance proliferation in ALK+ ALCL. STAT3 can also repress a variety of genes in this malignancy through DNA methylation. Suppression of the SHP1 phosphatase by STAT3 is particularly important in ALK+ ALCL, as SHP1 inhibits NPM-ALK and STAT3 activity.
Paper: NPM-ALK: The Prototypic Member of a Family of Oncogenic Fusion Tyrosine Kinases. Joel D. Pearson, et al. J Signal Transduct. 2012;2012:123253. PMC3407651, Figure 1
Pathway figure: STAT3 signalling pathway in ALK+ ALCL
